Organism: Homo sapiens

Complexes listed under this subunit:
- [this subunit] x2 [PDB; PDB:4zdr]
- [this subunit], STRADA, STRADB [KEGG-MEDICUS]
- LKB1-STRAD-MO25 complex: [this subunit] x2, STRADA x2, CAB39 x2 [CORUM, ComplexPortal, PDB; PMID 14755292, 19892943; PDB:2wtk, PDB:8vsu]
- LKB1-STRAD-MO25 serine/threonine protein kinase complex, CAB39-STRADB variant: [this subunit], STRADB, CAB39 [ComplexPortal; PMID 14755292, 19892943]
- LKB1-STRAD-MO25 serine/threonine protein kinase complex, CAB39L-STRADB variant: [this subunit], STRADB, CAB39L [ComplexPortal; PMID 14755292, 19892943]
- LKB1-STRAD-MO25 serine/threonine protein kinase complex, CAB39L-STRADA variant: [this subunit], STRADA, CAB39L [ComplexPortal, hu.MAP; PMID 14755292, 19892943]

Subunit: STK11